Relations of Homo sapiens ZNF620 in Comparative Toxicogenomics Database, through Pathway Commons
Pathway Commons computed the links between genes from records about chemicals. Many just mean that two genes share a chemical or a treatment in the cited papers.

ZNF620 has its expression controlled by TGFB1 [PMID 30165855].
ZNF620 is affected by 17beta-estradiol [PMID 30165855]; 2,3,7,8-tetrachlorodibenzodioxine [PMID 20106945, 21632981]; N(alpha)-methyl-L-tryptophan [PMID 31054353]; all-trans-retinoic acid [PMID 33167477]; benzo[a]pyrene [PMID 21632981, 27901495]; benzo[e]pyrene [PMID 30157460]; cyclosporin A [PMID 20106945, 21632981]; iron dichloride [PMID 35984750]; methapyrilene [PMID 30157460]; sunitinib [PMID 31533062]; urethane [PMID 28818685].